Regulated entity: WAC
Type: protein
Organism: Homo sapiens
Identifier: Q9BTA9
Protein name: WW domain-containing adapter protein with coiled-coil

Curated causal relations that act on it:
1. CDK1 (Cyclin-dependent kinase 1) up-regulates the activity of WAC by phosphorylation at Thr482 (SSQPKVStPVVKQGP), Thr457 (YVSPRIStPQTNTVP), Thr471 (PIKPLIStPPVSSQP), Thr244 (AETHSSStPVQHPIK).
  Evidence (PMID 30021153; Homo sapiens, HeLa cell): Cyclin-dependent kinase 1 (Cdk1) phosphorylates WAC, priming its direct interaction with the polo-box domain of Plk1. Knockdown of WAC compromises Plk1 activity and delays mitotic entry.